A KEGG ortholog group

## Functional classification
KEGG Orthology (KO) > Brite Hierarchies > Protein families: genetic information processing > Transcription factors
Transcription factors > Prokaryotic type > Helix-turn-helix > LysR family

The ortholog described above: LysR family transcriptional regulator, transcriptional activator for bauABCD operon
KEGG ortholog K21699
Symbol: bauR

## Genes in model organisms
Pseudomonas aeruginosa PAO1: PA0133, PA1145, gbuR

## Cross-references
COG: COG0583

## References
Yao X et al. Functional characterization of seven gamma-Glutamylpolyamine synthetase genes and the bauRABCD locus for polyamine and beta-Alanine utilization in Pseudomonas aeruginosa PAO1. J Bacteriol 193:3923-30 (2011) PMID:21622750
